References for The Voltage-gated Ion Channel (VIC) Superfamily (TC 1.A.1) (part 2 of 2)
============================================================

Kullmann, D.M. and S.G. Waxman. (2010). Neurological channelopathies: new insights into disease mechanisms and ion channel function. J. Physiol. [Epub: Ahead of Print]
Kunkel, M.T., D.B. Johnstone, J.H. Thomas, and L. Salkoff. (2000). Mutants of a temperature-sensitive two-P domain potassium channel. J. Neurosci. 20: 7517-7524.
Kuo, M.M., Y. Saimi, C. Kung, and S. Choe. (2007). Patch clamp and phenotypic analyses of a prokaryotic cyclic nucleotide-gated K+ channel using Escherichia coli as a host. J. Biol. Chem. 282: 24294-24301.
Kuo, M.M.-C., Y. Saimi, and C. Kung. (2003). Gain-of-function mutations indicate that Escherichia coli Kch forms a functional K+ conduit in vivo. EMBO J. 22: 4049-4058.
Kurusu, T., T. Yagala, A. Miyao, H. Hirochika, and K. Kuchitsu. (2005). Identification of a putative voltage-gated Ca2+ channel as a key regulator of elicitor-induced hypersensitive cell death and mitogen-activated protein kinase activation in rice. Plant J. 42: 798-809.
Kurusu, T., Y. Sakurai, A. Miyao, H. Hirochika, and K. Kuchitsu. (2004). Identification of a putative voltage-gated Ca2+ -permeable channel (OsTPC1) involved in Ca2+ influx and regulation of growth and development in rice. Plant Cell Physiol. 45: 693-702.
Lampert, A., S.D. Dib-Hajj, L. Tyrrell, and S.G. Waxman. (2006). Size matters: Erythromelalgia mutation S241T in Nav1.7 alters channel gating. J. Biol. Chem. 281: 36029-36035.
Latz, A., D. Becker, M. Hekman, T. Müller, D. Beyhl, I. Marten, C. Eing, A. Fischer, M. Dunkel, A. Bertl, U.R. Rapp, and R. Hedrich. (2007). TPK1, a Ca2+-regulated Arabidopsis vacuole two-pore K+ channel is activated by 14-3-3 proteins. Plant J. 52: 449-459.
Lebaudy, A., F. Pascaud, A.A. Véry, C. Alcon, I. Dreyer, J.B. Thibaud, and B. Lacombe. (2010). Preferential KAT1-KAT2 heteromerization determines inward K+ current properties in Arabidopsis guard cells. J. Biol. Chem. 285: 6265-6274.
Leng Q., R.W. Mercier, B.G. Hua, H. Fromm, G.A. Berkowitz. (2002). Electrophysiological analysis of cloned cyclic nucleotide-gated ion channels. Plant Physiol. 128: 400-410.
Li, L., K. Liu, Y. Hu, D. Li, and S. Luan. (2008). Single mutations convert an outward K+ channel into an inward K+ channel. Proc. Natl. Acad. Sci. USA 105: 2871-2876.
Liu J., J. Xia, K.H. Cho, D.E. Clapham, D. Ren. (2007). CatSperβ, a novel transmembrane protein in the CatSper channel complex. J. Biol. Chem. 282: 18945-18952.
Liu, M. and A. Gelli. (2008). Elongation factor 3, EF3, associates with the calcium channel Cch1 and targets Cch1 to the plasma membrane in Cryptococcus neoformans. Eukaryot. Cell. 7: 1118-1126.
Locke E.G., M. Bonilla, L. Liang, Y. Takita, K.W. Cunningham. (2000). A homolog of voltage-gated Ca2+ channels stimulated by depletion of secretory Ca2+ in yeast. Mol. Cell Biol. 20: 6686-6694
Long, S.B., X. Tao, E.B. Campbell, and R. MacKinnon. (2007). Atomic structure of a voltage-dependent K+ channel in a lipid membrane-like environment. Nature 450: 376-382.
Lorincz, A. and Z. Nusser. (2010). Molecular identity of dendritic voltage-gated sodium channels. Science 328: 906-909.
Lowe, J.S., O. Palygin, N. Bhasin, T.J. Hund, P.A. Boyden, E. Shibata, M.E. Anderson, and P.J. Mohler. (2008). Voltage-gated Nav channel targeting in the heart requires an ankyrin-G dependent cellular pathway. J. Cell. Biol. 180: 173-186.
Lu, B., Y. Su, S. Das, J. Liu, J. Xia, and D. Ren. (2007). The neuronal channel NALCN contributes resting sodium permeability and is required for normal respiratory rhythm. Cell 129: 371-383.
Lyashchenko, A.K., and G.R. Tibbs. (2008). Ion binding in the open HCN pacemaker channel pore: fast mechanisms to shape "slow" channels. J. Gen. Physiol. 131: 227-243.
Männikkö, R., F. Elinder, and H.P. Larsson. (2002). Voltage-sensing mechanism is conserved among ion channels gated by opposite voltages. Nature 419: 837-841.
MacKinnon, R. (1995). Pore loops: an emerging theme in ion channel structure. Neuron 14: 889-892.
Maingret, F., A.J. Patel, F. Lesage, M. Lazdunski, and E. Honoré. (1999). Mechano- or acid stimulation, two interactive modes of activation of the TREK-1 potassium channel. J. Biol. Chem. 274: 26691-26696.
Marcel, D., T. Müller, R. Hedrich, and D. Geiger. (2010). K+ transport characteristics of the plasma membrane tandem-pore channel TPK4 and pore chimeras with its vacuolar homologs. FEBS Lett. [Epub: Ahead of Print]
Mazzone, A., P.R. Strege, D.J. Tester, C.E. Bernard, G. Faulkner, R. De Giorgio, J.C. Makielski, V. Stanghellini, S.J. Gibbons, M.J. Ackerman, and G. Farrugia. (2008). A mutation in telethonin alters nav1.5 function. J. Biol. Chem. 283: 16537-16544.
Mezghrani, A., A. Monteil, K. Watschinger, M.J. Sinnegger-Brauns, C. Barrère, E. Bourinet, J. Nargeot, J. Striessnig, and P. Lory. (2008). A destructive interaction mechanism accounts for dominant-negative effects of misfolded mutants of voltage-gated calcium channels. J. Neurosci. 28: 4501-4511.
Michalakis, S., J. Reisert, H. Geiger, C. Wetzel, X. Zong, J. Bradley, M. Spehr, S. Hüttl, A. Gerstner, A. Pfeifer, H. Hatt, K.W. Yau, and M. Biel. (2006). Loss of CNGB1 protein leads to olfactory dysfunction and subciliary cyclic nucleotide-gated channel trapping. J. Biol. Chem. 281: 35156-35166.
Miloshevsky, G.V., and P.C. Jordan. (2007). Open-state conformation of the KcsA K+ channel: Monte Carlo normal mode following simulations. Structure 15: 1654-1662.
Morrill, J.A. and R. MacKinnon. (1999). Isolation of a single carboxyl proton binding site in the pore of a cyclic nucleotide-gated channel. J. Genet. Physiol. 114: 71-83.
Mouline K., A.A. Very, F. Gaymard, J. Boucherez, G. Pilot, M. Devic, D. Bouchez, J.B. Thibaud, H. Sentenac. (2002). Pollen tube development and competitive ability are impaired by disruption of a Shaker K(+) channel in Arabidopsis. Genes Dev. 16:339-350.
Nakamura, R.L. and R.F. Gaber. (2009). Ion selectivity of the Kat1 K+ channel pore. Mol. Membr. Biol. 26: 293-308.
Naso, A., I. Dreyer, L. Pedemonte, I. Testa, J.L. Gomez-Porras, C. Usai, B. Mueller-Rueber, A. Diaspro, F. Gambale, and C. Picco. (2009). The role of the C-terminus for functional heteromerization of the plant channel KDC1. Biophys. J. 96: 4063-4074.
Nelson, R.D., G. Kuan, M.H. Saier, Jr., and M. Montal. (1999). Modular assembly of voltage-gated channel proteins: a sequence analysis and phylogenetic study. J. Mol. Microbiol. Biotechnol. 2: 281-287.
Neupärtl, M., C. Meyer, I. Woll, F. Frohns, M. Kang, J.L. Van Etten, D. Kramer, B. Hertel, A. Moroni, and G. Thiel. (2008). Chlorella viruses evoke a rapid release of K+ from host cells during the early phase of infection. Virology 372(2): 340-348.
Niemeyer, M.I., L.P. Cid, L.F. Barros, and F.V. Sepúlveda. (2001). Modulation of the two-pore domain acid-sensitive K+ channel TASK-2 (KCNK5) by changes in cell volume. J. Biol. Chem. 276: 43166-43174.
Nurani, G., M. Radford, K. Charalambous, A.O. O'Reilly, N.B. Cronin, S. Haque, and B.A. Wallace. (2008). Tetrameric bacterial sodium channels: characterization of structure, stability, and drug binding. Biochemistry 47: 8114-8121.
Paidhungat, M., and S. Garrett. (1997). A homolog of mammalian, voltage-gated calcium channels mediates yeast pheromone-stimulated Ca2+ uptake and exacerbates the cdc1(Ts) growth defect. Mol. Cell Biol. 17: 6339-6347.
Parfenova, L.V., Crane, B.M., and Rothberg, B.S. (2006). Modulation of MthK potassium channel activity at the intracellular entrance to the pore. J. Biol. Chem. 281: 21131-21138.
Parfenova, L.V., K. Abarca-Heidemann, B.M. Crane, and B.S. Rothberg. (2007). Molecular architecture and divalent cation activation of TvoK, a prokaryotic potassium channel. J. Biol. Chem. 282: 24302-24309.
Patel A.J., F. Maingret, V. Magnone, M. Fosset, M. Lazdunski, E. Honoré. (2000). TWIK-2, an inactivating 2P domain K+ channel. J Biol Chem. 275:28722-30.
Pau, V.P., Y. Zhu, Z. Yuchi, Q.Q. Hoang, and D.S. Yang. (2007). Characterization of the C-terminal domain of a potassium channel from Streptomyces lividans (KcsA). J. Biol. Chem. 282: 29163-29169.
Pedarzani, P., J.E. McCutcheon, G. Rogge, B.S. Jensen, P. Christophersen, C. Hougaard, D. Strobaek, and M. Stocker. (2005). Specific enhancement of SK channel activity selectively potentiates the afterhyperpolarizing current IAHP and modulates the firing properties of hippocampal pyrimidal neurons.
Peloquin, J.B., R. Rehak, C.J. Doering, and J.E. McRory. (2007). Functional analysis of congenital stationary night blindness type-2 CACNA1F mutations F742C, G1007R, and R1049W. Neuroscience. 150(2):335-345.
Peroz, D., N. Rodriguez, F. Choveau, I. Baró, J. Mérot, and G. Loussouarn. (2008). Kv7.1 (KCNQ1) properties and channelopathies. J. Physiol. 586(7): 1785-1789.
Phartiyal, P., E.M. Jones, and G.A. Robertson. (2007). Heteromeric assembly of human ether-à-go-go-related gene (hERG) 1a/1b channels occurs cotranslationally via N-terminal interactions. J. Biol. Chem. 282: 9874-9882.
Philippar, K., K. Büchsenschütz, M. Abshagen, I. Fuchs, D. Geiger, B. Lacombe, and R. Hedrich. (2003). The K+ channel KZM1 mediates potassium uptake into the phloem and guard cells of the C4 grass Zea mays. J. Biol. Chem. 278: 16973-16981.
Plugge, B., S. Gazzarrini, M. Nelson, R. Cerana, J.L. Van Etten, C. Derst, D. DiFrancesco, A. Moroni, and G. Thiel. (2000). A potassium channel protein encoded by Chlorella virus PBCV-1. Science 287: 1641.
Raybaud, A., Y. Dodier, P. Bissonnette, M. Simoes, D.G. Bichet, R. Sauvé, and L. Parent. (2006). The role of the GX9GX3G motif in the gating of high voltage-activated Ca2+ channels. J. Biol. Chem. 281: 39424-39436.
Ren, D., B. Navarro, H. Xu, L. Yue, Q. Shi, and D.E. Clapham. (2001). A prokaryotic voltage-gated sodium channel. Science 294: 2372-2375.
Renart, M.L., F.N. Barrera, M.L. Molina, J.A. Encinar, J.A. Poveda, A.M. Fernandez, J. Gomez, and J.M. Gonzalez-Ros. (2006). Effects of conducting and blocking ions on the structure and stability of the potassium channel KcsA. J. Biol . Chem. 281: 29905-29915.
Rocheleau, J.M., and W.R. Kobertz. (2007). KCNE Peptides Differently Affect Voltage Sensor Equilibrium and Equilibration Rates in KCNQ1 K+ Channels. J. Gen. Physiol. 131: 59-68.
Romanenko, V., T. Nakamoto, A. Srivastava, J.E. Melvin, and T. Begenisich. (2006). Molecular identification and physiological roles of parotid acinar cell maxi-K channels. J. Biol. Chem. 281: 27964-27972.
Roux, B. and R. MacKinnon. (1999). The cavity and pore helices in the KcsA K+ channel: electrostatic stabilization of monovalent cations. Science 285: 100-102.
Rusconi, R., P. Scalmani, R.R. Cassulini, G. Giunti, A. Gambardella, S. Franceschetti, G. Annesi, E. Wanke, and M. Mantegazza. (2007). Modulatory Proteins Can Rescue a Trafficking Defective Epileptogenic Nav1.1 Na+ Channel Mutant. J. Neurosci. 27(41):11037-11036.
Ruta, V., Y. Jiang, A. Lee, J. Chan, and R. MacKinnon. (2003). Functional analysis of an archaebacterial voltage-dependent K+ channel. Nature 422: 180-185.
Salkoff, L. and T. Jegla. (1995). Surfing the DNA databases for K+ channels nets yet more diversity. Neuron 15: 489-492.
Sansom, M.S. (1998). Ion channels: a first view of K+ channels in atomic glory. Curr. Biol. 8: R450-452.
Santos, J.S., S.M. Grigoriev, and M. Montal. (2008). Molecular template for a voltage sensor in a novel K+ channel. III. Functional reconstitution of a sensorless pore module from a prokaryotic Kv channel. J Gen Physiol 132: 651-666.
Schmidt, D., Q.X. Jiang, and R. MacKinnon. (2006). Phospholipids and the origin of cationic gating charges in voltage sensors. Nature 444: 775-779.
Schroeder, J.I. (2003). Knockout of the guard cell K+ out channel and stomatal movements. Proc. Natl. Acad. Sci. USA 100: 4976-4977.
Schwarzer, S., L. Kolacna, H. Lichtenberg-Fraté, H. Sychrova, and J. Ludwig. (2008). Functional expression of the voltage-gated neuronal mammalian potassium channel rat ether à go-go1 in yeast. FEMS Yeast Res 8(3): 405-413.
Schwenk, J., G. Zolles, N.G. Kandias, I. Neubauer, H. Kalbacher, M. Covarrubias, B. Fakler, and D. Bentrop. (2008). NMR analysis of KChIP4a reveals structural basis for control of surface expression of Kv4 channel complexes. J. Biol. Chem. 283: 18937-18946.
Shakkottai, V.G., I. Regaya, H. Wulff, Z. Fajloun, H. Tomita, M. Fathallah, M.D. Cahalan, J.J. Gargus, J.-M. Sabatier, and K.G. Chandy. (2001). Design and characterization of a highly selective peptide inhibitor of the small conductance calcium-activated K+ channel, SkCa2. J. Biol. Chem. 276: 43145-43151.
Shepard A.R., Rae J.L.. (1999). Electrically silent potassium channel subunits from human lens epithelium. Am. J. Physiol. 277: C412-424
Shi W., R.S. Wymore, H.S. Wang, Z. Pan, I.S. Cohen, D. McKinnon, J.E. Dixon. (1997). Identification of two nervous system-specific members of the erg potassium channel gene family. J. Neurosci. 17: 9423-9432
Shi, J., G. Krishnamoorthy, Y. Yang, L. Hu, N. Chaturvedi, D. Harilal, J. Qin, and J. Cui. (2002). Mechanism of magnesium activation of calcium-activated potassium channels. Nature 418: 876-880.
Shi, N., S. Ye, A. Alam, L. Chen, and Y. Jiang. (2006). Atomic structure of a Na+- and K+-conducting channel. Nature 440: 570-574.
Shimizu, H., M. Iwamoto, T. Konno, A. Nihei, Y.C. Sasaki, and S. Oiki. (2008). Global twisting motion of single molecular KcsA potassium channel upon gating. Cell 132: 67-78.
Sigworth, F.J. (1993). Voltage gating of ion channels. Quart. Rev. Biophys. 27: 1-40.
Silverman, W.R., and L. Heginbotham. (2007). The MlotiK1 channel transports ions along the canonical conduction pore. FEBS Lett. 581: 5024-5028.
Sokolov, S., T. Scheuer, and W.A. Catterall. (2007). Gating pore current in an inherited ion channelopathy. Nature 446: 76-78.
Soldovieri, M.V., Castaldo, P., Iodice, L., Miceli, F., Barrese, V., Bellini, G., Miraglia del Giudice, E., Pascotto, A., Bonatti, S., Annunziato, L., and Taglialatela M. (2006). Decreased subunit stability as a novel mechanism for potassium current impairment by a KCNQ2 C terminus mutation causing benign familial neonatal convulsions. J. Biol. Chem. 281: 418-428.
Sottocornola, B., S. Visconti, S. Orsi, S. Gazzarrini, S. Giacometti, C. Olivari, L. Camoni, P. Aducci, M. Marra, A. Abenavoli, G. Thiel, and A. Moroni. (2006). The potassium channel KAT1 is activated by plant and animal 14-3-3 proteins. J. Biol. Chem. 281: 35735-35741.
Splawski, I., Yoo, D.S., Stotz, S.C., Cherry, A., Clapham, D.E., and Keating, M.T. (2006). CACNA1H mutations in autism spectrum disorders. J. Biol. Chem. 281: 22085-22091.
Sweet, T.B. and D.H. Cox. (2008). Measurements of the BKCa channel's high-affinity Ca2+ binding constants: effects of membrane voltage. J Gen Physiol 132: 491-505.
Szabò, I., J. Bock, A. Jekle, M. Soddemann, C. Adams, F. Lang, M. Zoratti, and E. Gulbins. (2005). A novel potassium channel in lymphocyte mitochondria. J. Biol. Chem. 280: 12790-12798.
Tao, X., A. Lee, W. Limapichat, D.A. Dougherty, and R. MacKinnon. (2010). A gating charge transfer center in voltage sensors. Science 328: 67-73.
Terlau, H. and W. Stühmer. (1998). Structure and function of voltage-gated ion channels. Naturwissenschaften 85: 437-444.
Thévenod, F. (2010). Catch me if you can! Novel aspects of cadmium transport in mammalian cells. Biometals. [Epub: Ahead of Print]
Thiel, G., D. Baumeister, I. Schroeder, S.M. Kast, J.L. Van Etten, and A. Moroni. (2010). Minimal art: Or why small viral K+ channels are good tools for understanding basic structure and function relations. Biochim. Biophys. Acta. [Epub: Ahead of Print]
Thomas, D., L.D. Plant, C.M. Wilkens, Z.A. McCrossan, and S.A. Goldstein. (2008). Alternative translation initiation in rat brain yields K2P2.1 potassium channels permeable to sodium. Neuron. 58: 859-870.
Tian, L., H. McClafferty, L. Chen, and M.J. Shipston. (2008). Reversible tyrosine protein phosphorylation regulates large conductance voltage- and calcium-activated potassium channels via cortactin. J. Biol. Chem. 283: 3067-3076.
Tian, L., O. Jeffries, H. McClafferty, A. Molyvdas, I.C. Rowe, F. Saleem, L. Chen, J. Greaves, L.H. Chamberlain, H.G. Knaus, P. Ruth, and M.J. Shipston. (2008). Palmitoylation gates phosphorylation-dependent regulation of BK potassium channels. Proc. Natl. Acad. Sci. USA 105: 21006-21011.
Tippens, A.L. and A. Lee. (2007). Caldendrin, a neuron-specific modulator of Cav1.2 (L-type) Ca2+ channels. J. Biol. Chem. 282: 8464-8473.
Tombola, F., M.M. Pathak, P. Gorostiza, and E.Y. Isacoff. (2007). The twisted ion-permeation pathway of a resting voltage-sensing domain. Nature 445: 546-549.
Uehara, A., Y. Nakamura, T. Shioya, S. Hirose, M. Yasukochi, and K. Uehara. (2008). Altered KCNQ3 Potassium Channel Function Caused by the W309R Pore-Helix Mutation Found in Human Epilepsy. J. Membr Biol. 222: 55-63.
Ungar, D., A. Barth, W. Haase, A. Kaunzinger, E. Lewitzki, T. Ruiz, H. Reiländer, and H. Michel. (2001). Analysis of a putative voltage-gated prokaryotic potassium channel. Eur. J. Biochem. 268: 5386-5396.
Vicente, R., A. Escalada, N. Villalonga, L. Texido, M. Roura-Ferrer, M. Martin-Satue, C. Lopez-Iglesias, C. Soler, C. Solsona, M.M. Tamkun, and A. Felipe. (2006). Association of Kv1.5 and Kv1.3 contributes to the major voltage-dependent K+ channel in macrophages. J. Biol. Chem. 281: 37675-37685.
Wang, Y. and F. Sesti. (2007). Molecular mechanisms underlying KVS-1-MPS-1 complex assembly. Biophys. J. 93: 3083-3091.
Williams, B.S., J.P. Felix, B.T. Priest, R.M. Brochu, K. Dai, S.B. Hoyt, C. London, Y.S. Tang, J.L. Duffy, W.H. Parsons, G.J. Kaczorowski, and M.L. Garcia. (2007). Characterization of a new class of potent inhibitors of the voltage-gated sodium channel Nav1.7. Biochemistry. 46: 14693-14703.
Williams, S.E., S.P. Brazier, N. Baban, V. Telezhkin, C.T. Müller, D. Riccardi, and P.J. Kemp. (2008). A structural motif in the C-terminal tail of slo1 confers carbon monoxide sensitivity to human BK(Ca) channels. Pflugers Arch 456(3): 561-572.
Wolters, M., M. Madeja, A.M. Farrel, and O. Pongs. (1999). Bacillus stearothermophilus lctB gene gives rise to functional K+ channels in Escherichia coli and in Xenopus oocytes. Receptors Channels 6: 477-491.
Wu, L., S.L. Yong, C. Fan, Y. Ni, S. Yoo, T. Zhang, X. Zhang, C.A. Obejero-Paz, H.J. Rho, T. Ke, P. Szafranski, S.W. Jones, Q. Chen, and Q.K. Wang. (2008). Identification of a new co-factor, MOG1, required for the full function of cardiac sodium channel Nav 1.5. J. Biol. Chem. 283(11): 6968-6978.
Xia, X.-M., X. Zeng, and C.J. Lingle. (2002). Multiple regulatory sites in large-conductance calcium-activated potassium channels. Nature 418: 880-884.
Xicluna, J., B. Lacombe, I. Dreyer, C. Alcon, L. Jeanguenin, H. Sentenac, J.B. Thibaud, and I. Cherel. (2007). Increased functional diversity of plant K+ channels by preferential heteromerization of the shaker-like subunits AKT2 and KAT2. J. Biol. Chem. 282: 486-494.
Xu, T., L. Nie, Y. Zhang, J. Mo, W. Feng, D. Wei, E. Petrov, L.E. Calisto, B. Kachar, K.W. Beisel, A.E. Vazquez, and E.N. Yamoah. (2007). Roles of alternative splicing in the functional properties of inner ear-specific KCNQ4 channels. J. Biol. Chem. 282: 23899-23909.
Yang, H., L. Hu, J. Shi, K. Delaloye, F.T. Horrigan, and J. Cui. (2007). Mg2+ mediates interaction between the voltage sensor and cytosolic domain to activate BK channels. Proc. Natl. Acad. Sci. U.S.A. 104: 18270-18275.
Yellen, G. (2002). The voltage-gated potassium channels and their relatives. Nature 419: 35-42.
Yellen, G. (1998). The moving parts of voltage-gated ion channels. Quat. Rev. Biophys. 31: 239-295.
Yuan A., C.M. Santi, A. Wei, Z.W. Wang, K. Pollak, M. Nonet, L. Kaczmarek, C.M. Crowder, L. Salkoff. (2003). The sodium-activated potassium channel is encoded by a member of the Slo gene family. Neuron. 37:765-773.
Yusifov, T., N. Savalli, C.S. Gandhi, M. Ottolia, and R. Olcese. (2008). The RCK2 domain of the human BKCa channel is a calcium sensor. Proc. Natl. Acad. Sci. U.S.A. 105: 376-381.
Zhao, Y., T. Scheuer, and W.A. Catterall. (2004). Reversed voltage-dependent gating of a bacterial sodium channel with proline substitutions in the S6 transmembrane segment. Proc. Natl. Acad. Sci. USA 101: 17873-17878.
Zhong, H., L.L. Molday, R.S. Molday, and K.-W. Yau. (2002). The heteromeric cyclic nucleotide-gated channel adopts a 3A:1B stoichiometry. Nature 420: 193-198.
Zimmermann, K., A. Leffler, A. Babes, C.M. Cendan, R.W. Carr, J. Kobayashi, C. Nau, J.N. Wood, and P.W. Reeh. (2007). Sensory neuron sodium channel Nav1.8 is essential for pain at low temperatures. Nature. 447: 855-888.